Regulon: NagC regulon
Organism: Proteus mirabilis HI4320
Source: RegPrecise 3
Regulator type: Transcription factor
Regulation mode: repressor (activator)
Size: 12 genes in 4 operons
Method: comparative genomics reconstruction; positions are relative to the first gene's start codon
Biological process: N-acetylglucosamine utilization
Effector: N-acetylglucosamine-6-phosphate
Regulator family: ROK
Regulator locus tag: PMI0452
Regulog: NagC - Enterobacteriales

Regulated operons:
- nagB-nagA-nagC. Sites: ATTATTTTGTATCGCAAATTAAT at -248 (score 6.1); CTTATTTTATGATTAAAAATATC at -154 (score 4.8). Genes: nagB (PMI0454): Glucosamine-6-phosphate deaminase (EC 3.5.99.6); nagA (PMI0453): N-acetylglucosamine-6-phosphate deacetylase (EC 3.5.1.25); nagC (PMI0452): N-acetylglucosamine-6P-responsive transcriptional repressor NagC, ROK family.
- glmU-glmS. Site: AATATTTTGTGTAACGAAATATG at -84 (score 5.3). Genes: glmU (PMI3066): N-acetylglucosamine-1-phosphate uridyltransferase (EC 2.7.7.23) / Glucosamine-1-phosphate N-acetyltransferase (EC 2.3.1.157); glmS (PMI3067): Glucosamine--fructose-6-phosphate aminotransferase [isomerizing] (EC 2.6.1.16).
- nagE. Site: ATTAATTTGCGATACAAAATAAT at -120 (score 6.1). Genes: nagE (PMI0455): PTS system, N-acetylglucosamine-specific IIABC component.
- chbB-chbC-chbA-chbR-chbF-chbG. Site: CAAATTTTGTAACGCGAAACAAT at -255 (score 4.8). Genes: chbB (PMI2956): PTS system, chitobiose-specific IIB component (EC 2.7.1.69); chbC (PMI2955): PTS system, chitobiose-specific IIC component (EC 2.7.1.69); chbA (PMI2954): N,N'-diacetylchitobiose-specific PTS system, EIIA component; chbR (PMI2953): Chitobiose-specific regulator ChbR, AraC family; chbF (PMI2952): Chitobiose-specific 6-phospho-beta-glucosidase ChbF (EC 3.2.1.86); chbG (PMI2951): Cellobiose phosphotransferase system YdjC-like protein.
